Mitochondrial physiology and mitochondrial Ca2+ handling
Mitochondrial calcium homeostasis as potential target for mitochondrial medicine. Carlotta Giorgi, et al. Mitochondrion. 2012 Jan;12(1):77-85. PMC3281195, F1

Mitochondrial physiology and mitochondrial Ca2+ handling. Ca2+ enters in the mitochondrial matrix via a low affinity uniporter (MCU) and through a high electronegative potential (− 180 mV). Extrusion of Ca2+ takes two major routes, one driven by the Na+/Ca2+ exchanger, and another pathway which involves H+–Ca2+ exchanger. In the matrix, Ca2+ stimulates the activity of three Ca2+-sensitive dehydrogenases of the Krebs cycle. The gradient across the inner membrane is important for the mitochondrial state and is established by the activity of the mitochondrial respiratory chain. VDAC: voltage-dependent anion channel, ANT: adenosine nucleoside transporter, HK: hexokinase, CD: cyclophilin D, CK: creatine kinase, BR: benzodiazepine receptor, PTP: permeability transition pore.
